Enzyme: GDP-Man:alpha-D-Gal-diphosphoundecaprenol alpha-1,3-mannosyltransferase
EC 2.4.1.379
Class: Transferases > Glycosyltransferases > Hexosyltransferases
Systematic name: GDP-alpha-D-mannose:alpha-D-mannopyranosyl-(1->3)-alpha-D-galactopyranosyl-diphospho-ditrans,octacis-undecaprenol 3-alpha-mannosyltransferase (configuration-retaining)
Also called: wbaZ (gene name); rfbZ (gene name)

## Reaction
  GDP-alpha-D-mannose + alpha-D-galactosyl-diphospho-ditrans-octacis-undecaprenol = GDP + alpha-D-Man-(1->3)-alpha-D-Gal-PP-Und

## Reactions in KEGG
  GDP-D-mannose + alpha-D-Galactosyl-diphospho-ditrans,octacis-undecaprenol <=> GDP + G13159 (R12741)

## Substrates
  GDP-alpha-D-mannose; alpha-D-galactosyl-diphospho-ditrans-octacis-undecaprenol

## Products
  GDP; alpha-D-Man-(1->3)-alpha-D-Gal-PP-Und

## Comment
  The enzyme, present in Salmonella strains that belong to group C2, participates in the biosynthesis of the repeat unit of O antigens produced by these strains.

## Orthologs
  O-antigen biosynthesis alpha-1,3-mannosyltransferase (rfbZ, wbaZ, K25196)

## History
  EC 2.4.1.379 created 2021

## References
  Brown PK et al. Cloning of the rfb gene cluster of a group C2 Salmonella strain: comparison with the rfb regions of groups B and D. Mol Microbiol 5:1873-81 (1991) PMID:1722557
  Brown PK et al. Molecular analysis of the rfb gene cluster of Salmonella serovar muenchen (strain M67): the genetic basis of the polymorphism between groups C2 and B. Mol Microbiol 6:1385-94 (1992) PMID:1379320
  Liu D et al. Glycosyl transferases of O-antigen biosynthesis in Salmonella enterica: identification and characterization of transferase genes of groups B, C2, and E1. J Bacteriol 175:3408-13 (1993) PMID:7684736
  Zhao X et al. Two Novel Salmonella Bivalent Vaccines Confer Dual Protection against Two Salmonella Serovars in Mice. Front Cell Infect Microbiol 7:391 (2017) PMID:28929089
